A compound

Properties
  Formula: C10H8O4
  Exact mass: 192.0423
  Mol weight: 192.17

Classification
  Phytochemical compounds > Others > Others > Others

Name of this compound: Anemonin
KEGG compound C16913
Also called: Pulsatilla camphor

Cross-references
  CAS: 508-44-1
  PubChem: 96023406
  NIKKAJI: J98.393D
